# DVU2934 regulon

Organism: Lawsonia intracellularis PHE/MN1-00
Source: RegPrecise 3
Regulator type: Transcription factor
Regulation mode: activator
Size: 1 genes in 1 operons
Method: comparative genomics reconstruction; positions are relative to the first gene's start codon

Regulated operons:
- lpxC. Sites: TGTTGTTAAAAAACA at -220 (score 4.8); TGTTAAAAAACAACA at -217 (score 4.5); CGTTTTATTACAGCA at -158 (score 3.9); TGTTGTAAAAAAACA at -117 (score 4.8). Genes: lpxC (LI0627): UDP-3-0-acyl N-acetylglucosamine deacetylase.

Regulator family: Fis
Regulator locus tag: LI0687
Regulog: DVU2934 - Desulfovibrionales
